Curated chemical-gene interactions, Comparative Toxicogenomics Database
Organism: Rattus norvegicus

The compound results in increased phosphorylation of protein:
- H2ax (PMID 37527026)

The compound results in increased expression of protein:
- Mki67 (PMID 37527026)

Compound: N-nitrosoheptamethyleneimine (MeSH C002148)
